F8VQJ3
Organism: Mus musculus

Receptors in cell-cell communication lists:
A2A864: listed by OmniPath ligrecextra; stimulation; PMID 7721947, 10671376, 11733063, 32196115, 7699012
A2APM2: listed by OmniPath ligrecextra; stimulation
Dag1 (Dystroglycan 1): listed by OmniPath ligrecextra; stimulation; PMID 16709410
G3X9Q1: listed by OmniPath ligrecextra; stimulation; PMID 32196115, 11278916
Itga1 (Integrin alpha-1): listed by OmniPath ligrecextra; stimulation; PMID 32196115
Itga2 (Integrin alpha-2): listed by OmniPath ligrecextra; stimulation; PMID 32196115
Itga3 (Integrin alpha-3): listed by OmniPath ligrecextra; stimulation; PMID 32196115, 9624186
Itga6 (Integrin alpha-6): listed by OmniPath ligrecextra; stimulation; PMID 7721947, 10671376, 11733063, 10585296, 32196115, 34188035
Itgav (Integrin alpha-V): listed by OmniPath ligrecextra; stimulation; PMID 32196115
Itgb1 (Integrin beta-1): listed by OmniPath ligrecextra; stimulation; PMID 32196115, 34188035, 10585296
Sv2a (Synaptic vesicle glycoprotein 2A): listed by OmniPath ligrecextra; stimulation
Sv2b (Synaptic vesicle glycoprotein 2B): listed by OmniPath ligrecextra; stimulation
Sv2c (Synaptic vesicle glycoprotein 2C): listed by OmniPath ligrecextra; stimulation